Text mining of the figure suggests these Homo sapiens genes: PDC, CD40, TLR9, CD28, CD86

Caption: The innate model of lupus pathogenesis: central role of TLR-activated MZ-B cells and pDCs. Presented is a schematic overview of innate activation of MZ-B cells and pDCs with hypomethylated CpG-DNA or microbial DNA. Exposure to self CpG-DNA derived from apoptotic cells initially engages anti-dsDNA reactive low-affinity MZ-B cells. Endosomal delivery of CpG-DNA leads to TLR9-dependent and TLR9-independent activation of MZ-B cells, resulting in enhanced MHC class II, CD40, and CD86 upregulation and more efficient antigen processing/peptide presentation to histone-specific autoreactive T cells. Maturation of MZ-B cells drives secretion of anti-dsDNA antibodies, which then combine with freely circulating dsDNA to promote FcγR-dependent endogenous IFN-α secretion by pDCs (as well as activation of RF-specific B cells). IFN-α produced by pDCs, through a positive feedback loop, further enhances MZ-B cell activation and autoantibody secretion. IFN-α additionally diverts some autoreactive B cell precursors toward the follicular B cell pathway, activates T cells, and promotes development of myeloid dendritic cells (mDCs). Activated T cells direct isotype switching and affinity maturation in autoreactive B cells dependent on CD40/CD40L interaction and IFN-γ secretion. Independently of T cells, pDC-derived IFN-α can additionally help CpG-DNA activated B cells to express T-bet, a key transcription factor that induces isotype switch to complement fixing IgG2a in mice. Myeloid dendritic cell derived BAFF may further promote survival and differentiation of autoreactive B cells. Higher affinity microbial CpG-DNA released during infections directly triggers MZ-B cells and pDC activation, causing flares of lupus. ds, double stranded; IFN, interferon; MHC, major histocompatibility complex; MZ, marginal zone; pDC, plasmacytoid dendritic cell; TCR, T-cell receptor; TLR, Toll-like receptor.
Paper: Targeting Toll-like receptor signaling in plasmacytoid dendritic cells and autoreactive B cells as a therapy for lupus. Petar S Lenert. Arthritis Res Ther. 2006;8(1):203-203. PMC1526546, F1
Pathway figure: Innate model of lupus pathogenesis: central role of TLR-activated MZ-B cells and pDCs
